Pm20d2 (MGI:MGI:2685270)
GO-CAM causal activity model. Organism: Mus musculus.

Annotated activities:
- Pm20d2 has dipeptidase activity [PMID 24891507]
- Pm20d2 acts causally upstream of or within proteolysis [PMID 24891507]
- Pm20d2 acts causally upstream of or within regulation of protein metabolic process [PMID 24891507]